# PPM1D
Type: protein
Organism: Homo sapiens
Identifier: O15297
Protein name: Protein phosphatase 1D

Curated causal relations that act on it:
1. ACSS2 (Acetyl-coenzyme A synthetase, cytoplasmic) increases the expression of PPM1D by transcriptional regulation.
  Evidence (PMID 28552616): As expected, we found that glucose deprivation induced the binding of TFEB (Figure S4C) and ACSS2 (Figure S4D) to the promoter regions of MAP1LC3B, ATG3, and WIPI-1 as well as mRNA (Figure 3H) and protein (Figure 3I) expression of these genes;
2. TFEB (Transcription factor EB) increases the expression of PPM1D by transcriptional regulation.
  Evidence (PMID 28552616): As expected, we found that glucose deprivation induced the binding of TFEB (Figure S4C) and ACSS2 (Figure S4D) to the promoter regions of MAP1LC3B, ATG3, and WIPI-1 as well as mRNA (Figure 3H) and protein (Figure 3I) expression of these genes;
3. CyclinB/CDK1 (complex: CDK1, CCNB1) destabilizes PPM1D by dephosphorylation at Ser40 (PTAEEKPsPRRSLSQ).
  Evidence (PMID 33309518): Phosphorylation of multiple residues in the catalytic domain of PPM1D during mitosis, including Ser40 by Cyclin-dependent kinase 1 (CDK1), leads to ubiquitination of PPM1D and subsequent proteasomal degradation by Adenomatous polyposis coli (APC) and cell-division cycle protein 20 (CDC20)
4. CDK1 (Cyclin-dependent kinase 1) destabilizes PPM1D by phosphorylation at Ser40 (PTAEEKPsPRRSLSQ).
  Evidence (PMID 33309518): Phosphorylation of multiple residues in the catalytic domain of PPM1D during mitosis, including Ser40 by Cyclin-dependent kinase 1 (CDK1), leads to ubiquitination of PPM1D and subsequent proteasomal degradation by Adenomatous polyposis coli (APC) and cell-division cycle protein 20 (CDC20)
5. HIPK2 (Homeodomain-interacting protein kinase 2) destabilizes PPM1D by phosphorylation at Ser85 (PLPDAGAsPAPSRCC), Ser54 (QPLPPRPsPAALPGG).
  Evidence (PMID 23871434): WIP1, a homeostatic regulator of the DNA damage response, is targeted by HIPK2 for phosphorylation and degradation Analysis of the phosphoamino acids of WIP1 revealed that both Ser85 and Ser54 are phosphorylation sites, confirming that HIPK2 is a protein kinase for WIP1 phosphorylation at Ser54 as well as Ser85
  Evidence (PMID 27308327; Homo sapiens): HIPK2 phosphorylates WIP1 at Ser54 and Ser85, and phosphorylated WIP1 is subject to proteasomal degradation so that WIP1 is maintained at low levels.
6. APC-c (complex: CDC27, CDC16, CDC26, ANAPC13, ANAPC1, ANAPC11, CDC23, ANAPC7, ANAPC5, ANAPC4, ANAPC2, ANAPC10) destabilizes PPM1D by ubiquitination; target modified by phosphorylation:Ser40.
  Evidence (PMID 33309518): Phosphorylation of multiple residues in the catalytic domain of PPM1D during mitosis, including Ser40 by Cyclin-dependent kinase 1 (CDK1), leads to ubiquitination of PPM1D and subsequent proteasomal degradation by Adenomatous polyposis coli (APC) and cell-division cycle protein 20 (CDC20)